D-threo-Aldose
KEGG compound C02143
Also called: (2S,3R)-Aldose

[Properties]
- Formula: C5H9O5R

[Reactions]
- D-threo-Aldose + NAD+ <=> D-threo-Aldono-1,5-lactone + NADH + H+ (R07148, EC 1.1.1.122)

[Comment]
- Generic compound in reaction hierarchy
- Including L-Fucose, D-Arabinose and L-Xylose

[Cross-references]
- PubChem: 5222
- NIKKAJI: J192.648I
